EC 4.2.3.183: nezukol synthase

Class: Lyases (EC 4.-.-.-) > Carbon-oxygen lyases (EC 4.2.-.-) > Acting on phosphates (EC 4.2.3.-)
Reaction catalysed:
- (+)-copalyl diphosphate + H2O = nezukol + diphosphate
Rhea reactions: (+)-copalyl diphosphate + H2O = nezukol + diphosphate (RHEA:54376)
Comments:
- Isolated from the plant Isodon rubescens.
Cofactors recorded on its proteins: Mg(2+) (1)
Pathways recorded on its proteins:
- Secondary metabolite biosynthesis; terpenoid biosynthesis (1)

Swiss-Prot proteins (1 in 1 organisms):
- Isodon rubescens (Rabdosia rubescens): KSL3 (A0A1X9ISH5)
